SLC18A2: pathway-derived functional interactions
Reactome functional interaction network. Organism: Homo sapiens.

SLC18A2 acts on [catalysis, same complex, shared input] CPLX1, PPFIA1, PPFIA2, PPFIA3, PPFIA4, RIMS1, SNAP25, STX1A, STXBP1, TSPOAP1, UNC13B.
SLC18A2 is acted on by [activation] APBA1, CASK, LIN7A, LIN7B, LIN7C.
SLC18A2 is functionally linked, without direction, to [same complex] RAB3A, SYT1, VAMP2.